Target: hsa-miR-130b-3p
Organism: Homo sapiens
Identifier: MIMAT0000691

Regulation collected from pathway and interaction resources:
- EGR1 (Early growth response protein 1) regulates transcription of hsa-miR-130b-3p [TransmiR; PMID 20811575]
- POU5F1 (POU domain, class 5, transcription factor 1) induces transcription of hsa-miR-130b-3p [TransmiR; PMID 24960162]
- TP63 (Tumor protein 63) represses transcription of hsa-miR-130b-3p [TransmiR; PMID 22228303]